2-methyl-butan-2,3-diol (cpd34209) in ModelSEED biochemistry

formula C5H12O2, charge 0, mass 104.149; SMILES CC(O)C(C)(C)O; InChIKey IDEOPBXRUBNYBN-UHFFFAOYSA-N

MetaCyc CPD-19086

Formed in:
- NADPH + O2 + H+ + 2-methyl-2-butanol => H2O + NADP + 2-methyl-butan-2,3-diol (rxn44779)
Consumed in:
- NAD + 2-methyl-butan-2,3-diol <=> NADH + H+ + methylacetoin (rxn43473)